# D-Galacturonolactone
KEGG compound C06430
Also called: D-gamma-Galacturonolactone

[Properties]
- Formula: C6H8O6
- Exact mass: 176.0321
- Mol weight: 176.12

[Reactions]
- D-Galacturonate <=> D-Galacturonolactone + H2O (R01984)
- L-Galactono-1,4-lactone + Acceptor <=> D-Galacturonolactone + Reduced acceptor (R03257)

[Cross-references]
- PubChem: 8665
- NIKKAJI: J2.369.070E
